Curated chemical-gene interactions, Comparative Toxicogenomics Database
Organism: organism not stated

The compound metabolite results in decreased activity of protein:
- DHODH (PMID 10878284)

Compound: brequinar (MeSH C046943)
